Organism: Homo sapiens

Regulation collected from pathway and interaction resources:
NFKB1 (Nuclear factor NF-kappa-B p105 subunit) induces transcription of [this gene product] [ENCODE, TransmiR; PMID 17911593, 18940871, 24059932, 26899994, 28087411]
RELA (Transcription factor p65) induces transcription of [this gene product] [TransmiR; PMID 22114673, 24059932, 24769202, 25092144, 25200074]
FOXP3 (Forkhead box protein P3) induces transcription of [this gene product] [TransmiR; PMID 19144316, 19234151, 20209161, 21743493]
BRCA1 (Breast cancer type 1 susceptibility protein) represses transcription of [this gene product] [TransmiR; PMID 22936386, 25800897, 27596294]
SMAD4 (SMAD family member 4) induces transcription of [this gene product] [TransmiR; PMID 18794355, 27626488, 28359146]
STAT3 (Signal transducer and activator of transcription 3) activates (majority of sources) or inhibits [this gene product] [TransmiR; PMID 23674757, 23750211, 25092123]
MYB (Transcriptional activator Myb) induces transcription of [this gene product] [TransmiR; PMID 21296997, 26985867]
TP63 (Tumor protein 63) represses transcription of [this gene product] [TransmiR; PMID 22797073, 28418858]
YY1 (Transcriptional repressor protein YY1) activates (majority of sources) or inhibits [this gene product] [TransmiR; PMID 24675724, 26985867]
AGO2 (Protein argonaute-2) represses transcription of [this gene product] [TransmiR; PMID 24263100]
AKT1 (RAC-alpha serine/threonine-protein kinase) represses transcription of [this gene product] [TransmiR; PMID 19699171]
BCL6 (B-cell lymphoma 6 protein) represses transcription of [this gene product] [TransmiR; PMID 23166356]
BCR (Breakpoint cluster region protein) induces transcription of [this gene product] [TransmiR; PMID 18048365]
BRD4 (Bromodomain-containing protein 4) induces transcription of [this gene product] [TransmiR; PMID 26855180]
CAMP (Cathelicidin antimicrobial peptide) induces transcription of [this gene product] [TransmiR; PMID 20209161]
EED (Polycomb protein EED) represses transcription of [this gene product] [TransmiR; PMID 24699235]
ELK3 (ETS domain-containing protein Elk-3) represses transcription of [this gene product] [TransmiR; PMID 25401928]
ETS1 (Protein C-ets-1) regulates transcription of [this gene product] [TransmiR; PMID 20435894]
ETS2 (Protein C-ets-2) induces transcription of [this gene product] [TransmiR; PMID 24362029]
EZH2 (Histone-lysine N-methyltransferase EZH2) represses transcription of [this gene product] [TransmiR; PMID 24699235]
FOSB (Protein FosB) induces transcription of [this gene product] [TransmiR; PMID 18048365]
HDAC2 (Histone deacetylase 2) represses transcription of [this gene product] [TransmiR; PMID 24675724]
HDAC4 (Histone deacetylase 4) represses transcription of [this gene product] [TransmiR; PMID 24675724]
HIF1A (Hypoxia-inducible factor 1-alpha) induces transcription of [this gene product] [TransmiR; PMID 21807897]
IRF1 (Interferon regulatory factor 1) represses transcription of [this gene product] [TransmiR; PMID 22170100]
IRF3 (Interferon regulatory factor 3) induces transcription of [this gene product] [TransmiR; PMID 27530922]
IRF4 (Interferon regulatory factor 4) induces transcription of [this gene product] [TransmiR; PMID 21680528]
JUNB (Transcription factor JunB) induces transcription of [this gene product] [TransmiR; PMID 18048365]
KMT2A (Histone-lysine N-methyltransferase 2A) induces transcription of [this gene product] [TransmiR; PMID 24699235]
RBBP5 (Retinoblastoma-binding protein 5) induces transcription of [this gene product] [TransmiR; PMID 24699235]
SMAD3 (SMAD family member 3) induces transcription of [this gene product] [TransmiR; PMID 27626488]
SPI1 (Transcription factor PU.1) induces transcription of [this gene product] [TransmiR; PMID 21730352]
STAT1 (Signal transducer and activator of transcription 1-alpha/beta) induces transcription of [this gene product] [TransmiR; PMID 26156524]
STAT5A (Signal transducer and activator of transcription 5A) induces transcription of [this gene product] [TransmiR; PMID 23676217]
TGFB1 (Transforming growth factor beta-1 proprotein) induces transcription of [this gene product] [TransmiR; PMID 18794355]
TP53 (Cellular tumor antigen p53) represses transcription of [this gene product] [TransmiR; PMID 20170545]

Target: hsa-miR-155*
Identifier: MIMAT0004658